Organism: Staphylococcus epidermidis (strain ATCC 35984 / DSM 28319 / BCRC 17069 / CCUG 31568 / BM 3577 / RP62A)

Sub-pathway: CDP-diacylglycerol from sn-glycerol 3-phosphate
Step 3 of 3: Phosphatidate cytidylyltransferase, gene cdsA (SERP0828), UniProt Q5HPT0, EC 2.7.7.41
  a 1,2-diacyl-sn-glycero-3-phosphate + CTP + H(+) => a CDP-1,2-diacyl-sn-glycerol + diphosphate [RHEA:16229]
  Location: Cell membrane; Multi-pass membrane protein
  Function: Transferase that catalyzes the synthesis of a CDP-diacylglycerol (CDP-DAG), the activated form of a phosphatidate.
  Evidence for the pathway: by similarity

Pathway: CDP-diacylglycerol biosynthesis (phospholipid metabolism) in Staphylococcus epidermidis (strain ATCC 35984 / DSM 28319 / BCRC 17069 / CCUG 31568 / BM 3577 / RP62A).
